Snai3 (MGI:MGI:1353563)
GO-CAM causal activity model. Organism: Mus musculus.

Annotated activities:
- Snai3 has DNA-binding transcription factor activity [direct assay: PMID 10606664]
- Snai3 has DNA-binding transcription factor activity, RNA polymerase II-specific; input Itgb2l; occurs in SO:0001668 [direct assay: PMID 16735694]
- Snai3 has RNA polymerase II cis-regulatory region sequence-specific DNA binding [direct assay: PMID 16735694]
- Snai3 acts causally upstream of or within regulation of transcription by RNA polymerase II (input Itgb2l) [direct assay: PMID 16735694]
- Snai3 acts causally upstream of or within regulation of DNA-templated transcription [direct assay: PMID 10606664]
Other statements:
- Snai3 (located in nucleus) [direct assay: PMID 16735694]
- Snai3 (part of transcription regulator complex) [direct assay: PMID 10606664]